Mineralocorticoid Receptor Antagonists
Rattus norvegicus, Comparative Toxicogenomics Database, MeSH D000451

Mineralocorticoid Receptor Antagonists results in decreased expression of mRNA:
- Cxcl1 (PMID 21135038)

Interactions in context:
- Mineralocorticoid Receptor Antagonists inhibits the reaction [[Desoxycorticosterone co-treated with Sodium Chloride, Dietary] results in increased expression of CCL2 protein] (PMID 21135038)
- Mineralocorticoid Receptor Antagonists inhibits the reaction [[Desoxycorticosterone co-treated with Sodium Chloride, Dietary] results in increased expression of FABP3 protein] (PMID 21135038)
- Mineralocorticoid Receptor Antagonists inhibits the reaction [[Desoxycorticosterone co-treated with Sodium Chloride, Dietary] results in increased expression of LCN2 mRNA] (PMID 21135038)
- Mineralocorticoid Receptor Antagonists inhibits the reaction [[Desoxycorticosterone co-treated with Sodium Chloride, Dietary] results in increased expression of SPP1 mRNA] (PMID 21135038)
- Mineralocorticoid Receptor Antagonists inhibits the reaction [[Desoxycorticosterone co-treated with Sodium Chloride, Dietary] results in increased expression of TNC mRNA] (PMID 21135038)
